A drug

## Properties
* Formula: C13H12O7S2
* Exact mass: 344.0024
* Mol weight: 344.36

## Efficacy
* Antihyperlipidemic

Name of this drug: Sultosilic acid (INN)
KEGG drug D08550

## Comment
* Chemical structure group: DG01927

## Cross-references
* CAS: 57775-26-5
* PubChem: 96025235
* LigandBox: D08550
* NIKKAJI: J12.622E
